H3C1
Type: protein
Organism: Homo sapiens
Identifier: P68431
Protein name: Histone H3.1

Targets:
- H3C1 up-regulates the activity of Transcritpional_activation (phenotype) (indirect). PMID 22266761
- H3C1 up-regulates the quantity of CPC (complex) by binding. PMID 24413556
- H3C1 is a component of Nucleosome_H2A.Z.1 variant (complex). PMID 24311584
- H3C1 is a component of Nucleosome_H2A.Z.2 variant (complex). PMID 24311584
- H3C1 is a component of Nucleosome_H3.1 variant (complex). PMID 21812398